enviPath rule Dithiophosphate diester + Thiophosphate diester + Thiophosphate triester > Thiophosphate diester + Phosphate diester + Phosphate triester: [#8:4][P:2]([#8:6])([#8,#16:5])=S>>[#8:6][P:2]([#8:4])([#8,#16:5])=O

[#8:4][P:2]([#8:6])([#8,#16:5])=S
[#8:6][P:2]([#8:4])([#8,#16:5])=O